Ctnnd1 (MGI:MGI:105100)
GO-CAM causal activity model. Organism: Mus musculus.

Annotated activities:
- Ctnnd1 acts causally upstream of or within cell-cell adhesion [mutant phenotype: PMID 16399075]
- Ctnnd1 acts causally upstream of or within kidney development (occurs in metanephros) [mutant phenotype: PMID 21521738]
- Ctnnd1 acts causally upstream of or within cell adhesion [mutant phenotype: PMID 14657280]
- Ctnnd1 acts causally upstream of or within positive regulation of peptidyl-tyrosine autophosphorylation (input Ctnnd1) [genetic interaction: PMID 17344476]
- Ctnnd1 acts causally upstream of or within glomerulus morphogenesis (occurs in metanephros) [mutant phenotype: PMID 21521738]
- Ctnnd1 acts causally upstream of or within morphogenesis of a polarized epithelium [mutant phenotype: PMID 16399075]
- Ctnnd1 acts causally upstream of or within positive regulation of protein processing (input Glis2) [mutant phenotype: PMID 17344476]
- Ctnnd1 acts causally upstream of or within salivary gland morphogenesis [mutant phenotype: PMID 16399075]
- Ctnnd1 acts causally upstream of or within epithelial cell differentiation involved in salivary gland development [mutant phenotype: PMID 16399075]
- Ctnnd1 acts causally upstream of or within kidney development (occurs in renal proximal tubule) [mutant phenotype: PMID 21521738]
- Ctnnd1 has protein binding; input Cdh2 [physical interaction: PMID 18794329]
- Ctnnd1 has protein binding; input Glis2 [physical interaction: PMID 17344476]
- Ctnnd1 has protein binding; input Kifap3; occurs in brain [physical interaction: PMID 15834408]
- Ctnnd1 has protein binding; input Ctnnb1; occurs in brain [physical interaction: PMID 15834408]
- Ctnnd1 has protein binding; input Epb41l5 [physical interaction: PMID 18794329]
- Ctnnd1 has protein binding; input Cdh2; occurs in brain [physical interaction: PMID 15834408]
- Ctnnd1 has protein binding; input Ptprt [physical interaction: PMID 16973135]
- Ctnnd1 has protein binding; input Kif3b; occurs in brain [physical interaction: PMID 15834408]
- Ctnnd1 has protein domain specific binding; input Epb41l5 [physical interaction: PMID 18794329]
- Ctnnd1 has protein domain specific binding; input Cdh1 [physical interaction: PMID 18794329]
Other statements:
- Ctnnd1 (located in adherens junction (part of skin)) [direct assay: PMID 15775979]
- Ctnnd1 (located in bicellular tight junction (overlaps Deiter's cell; overlaps cochlear outer hair cell)) [direct assay: PMID 17130295]
- Ctnnd1 (located in bicellular tight junction (part of reticular membrane; overlaps Deiter's cell)) [direct assay: PMID 17130295]
- Ctnnd1 (located in cytoplasm) [direct assay: PMID 17344476]
- Ctnnd1 (located in lamellipodium) [direct assay: PMID 14657280]
- Ctnnd1 (located in membrane) [direct assay: PMID 14657280]
- Ctnnd1 (located in nucleus) [direct assay: PMID 15138284]
- Ctnnd1 (located in nucleus) [direct assay: PMID 17344476]
- Ctnnd1 (located in plasma membrane) [direct assay: PMID 17344476]